TC 3.B: Decarboxylation-driven transporters
===========================================

Decarboxylation-driven transporters. Transport systems that drive solute (e.g., ion) uptake or extrusion by decarboxylation of a cytoplasmic substrate are included in this subclass. These transporters are currently thought to be restricted to prokaryotes.

3.B.1  The Na+-transporting Carboxylic Acid Decarboxylase (NaT-DC) Family